Pathway figure: Activin Receptor-Ligand Trap for the Treatment of Beta-thalassemia: A Serendipitous Discovery
Paper: Activin Receptor-Ligand Trap for the Treatment of β-thalassemia: A Serendipitous Discovery. Valentina Brancaleoni, et al. Mediterr J Hematol Infect Dis. 2020;12(1):e2020075. PMC7643807, F1a
Text mining of the figure suggests these Homo sapiens genes: GDF3, GDF10, TGFB3, ACTA1, SERPINA3, ACTG1, ACTG2, FHL5, ACOT7, ACTBL2, POTEKP, POTEM, MSTN, TGFB1, ACTC1, GDF11, GDF1, CERS1, ACTB, POTEF, TGFB2, ACVR2B, TGFBR2, TGFBR1, ACVR1B, ACVR1C, TGFBR3, SMAD2, SMAD3, SMAD4

Caption: Ligand binding induces dimerization of type II receptors and to oligomerization with type I receptors; the activated multimers activate Smad2/3s by phosphorylating them and triggering the formation of the complex with Smad4. pSmad2/3-Smad4 complex translocates to the nucleus regulating specific gene expression. Dimeric ligands and receptors appear as monomers only to simplify the picture.
